Glyphosate
Salmo trutta, Comparative Toxicogenomics Database, MeSH D000097797

Glyphosate results in increased expression of mRNA:
- ABCF2A, ABCF3, ACSS1, ALDOA, ARF2B, ASTE1, ATF3, ATF5B, ATG5, ATP1A2A, ATP2A2B, BTR06, CALCRLA, CBLN8, CCL19A.1, CCN2A, CDA, CH25H, CLSTN1, COL13A1, COL8A1A, CYCSB, DDIT4, DDIT4L, DDX5, DNAJB11, DNAJC3, DUSP1, DUSP2, EGR1, ELVOL5A, ENPP7, EVPLA, FBXL5, FC, FDFT1, FDX1, FICD, FOSL2, FXYD5B, GLCCI1, GMPPB, GOPC, GYG1B, HERC4, HERC5, HOMEZ, HSPA13, HSPA5, HYOU1, IFIT5, IGFBP1A, IRF7, JUNBA, KCNJ11L, LEP, MANF, MAP3K6, MARCO, MAT2AA, MATN4, MERTK, MICALL2B, MKNK1, MKNK2B, MMP9, MX2, MYCH, NADKB, NOCTA, NOTS, NOXO1A, ORC2, PGLYRP6, PHOP2, PIM1, PISD, PRDM1A, RAF1A, RARG, RBM6, RELA, RELB, RNF126, RNF213, RSAD2, SACS, SC5D, SCAP, SDC4, SEC24D, SF3B3, SH2D4B, SLC16A6B, SLC43A1A, SLC52A3, SLC6A16, SMCHD1, SOCS3B, SQSTM1, SREBF2, SSH2B, STEAP4, SYNCRIP, SYNCRIPL, TESCB, TFPI2, TLR5B, TNIP1, TNR14, TP53, TSTD1, TXNDC11, UBAP2 (PMID 25636363)

Glyphosate results in decreased expression of mRNA:
- ADAMTS10, BICD2, BTR22, BTR26, CD99L2, CHRM4A, FAM20A, GADD45AB, GIMAP4, GSAP, HDAC4, MCF2L, MGAT4A, PHKB, RAB11BB, SCINLA, TXNDC9, VCAM1, WASB (PMID 25636363)
